DCDC2: innate immunity interactions
Curated in InnateDB. Organism: Homo sapiens.

APP physically associates with DCDC2 (physical association). protein array, PMID 21832049